probable two-component response regulator probable chemotaxis response regulator (PA0179)

Organism: Pseudomonas aeruginosa PAO1
Location: Cytoplasmic
General function: phosphorelay signal transduction system

Gene Ontology:
Process: phosphorelay signal transduction system